MNXR117374: archaeosine synthase

Reaction: preQ0 at position 15 of an archaeal tRNA (MNXM13182) + L-glutamine (MNXM37) + H2O (WATER) = archaeosine at position 15 of an archaeal tRNA (MNXM22218) + L-glutamate (MNXM741173)
Mass and charge balanced.
Compounds:
- preQ0 at position 15 of an archaeal tRNA (MNXM13182; metacycM:tRNA-PreQ0), C12H11N5O11P2*2, charge -2, SMILES [*]OP(=O)([O-])OC[C@H]1O[C@@H](N2C=C(C#N)C3=C2N=C(N)NC3=O)[C@H](O)[C@@H]1OP(=O)([O-])O[*]
- L-glutamine (MNXM37; chebi:58359), C5H10N2O3, charge 0, SMILES NC(=O)CC[C@H]([NH3+])C(=O)[O-]
- H2O (WATER; mnx:WATER), H2O, charge 0, SMILES [H]O[H]
- archaeosine at position 15 of an archaeal tRNA (MNXM22218; metacycM:tRNA-archaeosine), C12H15N6O11P2*2, charge -1, SMILES [*]OP(=O)([O-])OC[C@H]1O[C@@H](N2C=C(C(N)=[NH2+])C3=C2N=C(N)NC3=O)[C@H](O)[C@@H]1OP(=O)([O-])O[*]
- L-glutamate (MNXM741173; chebi:29985), C5H8NO4, charge -1, SMILES [NH3+][C@@H](CCC(=O)[O-])C(=O)[O-]
EC numbers: 2.6.1.-; 2.6.1.97 (archaeosine synthase)

The same reaction in each source database:
- MetaCyc RXN-12145: preQ0 at position 15 of an archaeal tRNA + L-glutamine + H2O <=> archaeosine at position 15 of an archaeal tRNA + L-glutamate
- ModelSEED rxn22466 (archaeosine synthase; RXN-12145.c): H2O + L-Glutamine + tRNA-PreQ0 = L-Glutamate + tRNA-archaeosine
